MNXR130291: D-threo-aldose 1-dehydrogenase

Reaction: NADH (MNXM10) + 3-Amino-3-deoxy-D-arabino-1,5-lactone (MNXM166123) = 3-Amino- 3-deoxy-D-arabinose (MNXM166122) + NAD(+) (MNXM8)
Not balanced or not checked.
Compounds:
- NADH (MNXM10; chebi:57945), C21H27N7O14P2, charge -2, SMILES NC(=O)C1=CN([C@@H]2O[C@H](COP(=O)([O-])OP(=O)([O-])OC[C@H]3O[C@@H](N4C=NC5=C4N=CN=C5N)[C@H](O)[C@@H]3O)[C@@H](O)[C@H]2O)C=CC1
- 3-Amino-3-deoxy-D-arabino-1,5-lactone (MNXM166123; sabiorkM:26241)
- 3-Amino- 3-deoxy-D-arabinose (MNXM166122; sabiorkM:26242)
- NAD(+) (MNXM8; chebi:57540), C21H26N7O14P2, charge -1, SMILES NC(=O)C1=CC=C[N+]([C@@H]2O[C@H](COP(=O)([O-])OP(=O)([O-])OC[C@H]3O[C@@H](N4C=NC5=C4N=CN=C5N)[C@H](O)[C@@H]3O)[C@@H](O)[C@H]2O)=C1
EC numbers: 1.1.1.122 (D-threo-aldose 1-dehydrogenase)

The same reaction in each source database:
- SABIO-RK 11178: NAD+ + 3-Amino- 3-deoxy-D-arabinose = NADH + H+ + 3-Amino-3-deoxy-D-arabino-1,5-lactone
